One subsystem of Published model iPP668, a genome-scale metabolic model of an organism that the file does not name: 1 reaction.
The model file names no subsystems; reactions are grouped by the subsystem or pathway that their identifiers have in BiGG, VMH, KEGG or MetaCyc, so a group may be only a fragment of its pathway.

reaction | equation | compartment | EC | gene rule | PMID
HCO3 equilibrium reaction  nuclear | co2 + h2o ⇌ h + hco3 | nucleus | 4.2.1.1 | - | -

Subsystem: --